An enzyme

[Reaction]
- (5R)-5,6-dihydro-5-(thymidin-7-yl)thymidine (in double-helical DNA) = thymidylyl-(3'->5')-thymidylate (in double-helical DNA)

[Substrates]
- (5R)-5,6-dihydro-5-(thymidin-7-yl)thymidine (in double-helical DNA)

[Products]
- thymidylyl-(3'->5')-thymidylate (in double-helical DNA)

Name of this enzyme: spore photoproduct lyase
EC 4.1.99.14
Class: Lyases > Carbon-carbon lyases > Other carbon-carbon lyases
Systematic name: spore photoproduct pyrimidine-lyase
Also called: SAM; SP lyase; SPL; SplB; SplG

[Comment]
- This enzyme is a member of the 'AdoMet radical' (radical SAM) family. The enzyme binds a [4Fe-4S] cluster. The cluster is coordinated by 3 cysteines and an exchangeable SAM molecule [3]. The 5'-deoxy-adenosine radical formed after electron transfer from the [4Fe-4S] cluster to the S-adenosyl-L-methionine, initiates the repair by abstracting the C-6 hydrogen of the spore photoproduct lesion. During the second part of the repair process the SAM molecule is regenerated [3].

[Orthologs]
- spore photoproduct lyase (splB, K03716)

[History]
- EC 4.1.99.14 created 2009, modified 2010

[References]
- Chandor A et al. Dinucleotide spore photoproduct, a minimal substrate of the DNA repair spore photoproduct lyase enzyme from Bacillus subtilis. J Biol Chem 281:26922-31 (2006) PMID:16829676
- Pieck JC et al. Characterization of a new thermophilic spore photoproduct lyase from Geobacillus  stearothermophilus (SplG) with defined lesion containing DNA substrates. J Biol Chem 281:36317-26 (2006) PMID:16968710
- Buis JM et al. Characterization of an active spore photoproduct lyase, a DNA repair enzyme in the radical S-adenosylmethionine superfamily. J Biol Chem 281:25994-6003 (2006) PMID:16829680
- Mantel C et al. Combined NMR and DFT studies for the absolute configuration elucidation of the spore photoproduct, a UV-induced DNA lesion. J Am Chem Soc 130:16978-84 (2008) PMID:19012397
- Silver SC et al. Complete stereospecific repair of a synthetic dinucleotide spore photoproduct by  spore photoproduct lyase. J Biol Inorg Chem 15:943-55 (2010) PMID:20405152
